MNXR164576: reaction in the MetaNetX namespace

Reaction: FADH2 (MNXM1105762) + 2 H(+) (MNXM1) + an electron-transfer quinone (MNXM2824) = FAD (MNXM1364149) + an electron-transfer quinol (MNXM162252)
Mass and charge balanced.

The same reaction in each source database:
- MetaCyc RXN-20072: FADH2 + an electron-transfer quinone => FAD + an electron-transfer quinol + H+
